Causal activity model. Organism: Saccharomyces cerevisiae S288C.

1. ribonuclease inhibitor activity, enabled by NOP8 [direct assay: PMID 21747919]
   input: RRP6 [PMID 21747919]
   part of: ribosomal large subunit biogenesis [PMID 9891085]

Gene products: NOP8, RRP6

Model: Nop8p controls exosome during 60S maturation